MNXR109519: cis-1,3-dichloropropene chlorohydrolase

Reaction: H(+) (MNXM1) + cis-3-chloroprop-2-en-1-ol (MNXM5676) + chloride (MNXM735978) = (Z)-1,3-dichloropropene (MNXM9511) + H2O (WATER)
Mass and charge balanced.
Compounds:
- H(+) (MNXM1; mnx:PROTON), H, charge 1, SMILES [H+]
- cis-3-chloroprop-2-en-1-ol (MNXM5676; chebi:28967), C3H5ClO, charge 0, SMILES OC/C=C\Cl
- chloride (MNXM735978; chebi:17996), Cl, charge -1, SMILES [Cl-]
- (Z)-1,3-dichloropropene (MNXM9511; chebi:18809), C3H4Cl2, charge 0, SMILES Cl/C=C\CCl
- H2O (WATER; mnx:WATER), H2O, charge 0, SMILES [H]O[H]
EC numbers: 3.8.1.5 (haloalkane dehalogenase)

The same reaction in each source database:
- KEGG R05368 (cis-1,3-dichloropropene chlorohydrolase): cis-1,3-Dichloropropene + H2O <=> cis-3-Chloro-2-propene-1-ol + Hydrochloric acid
- ModelSEED rxn03669 (cis-1,3-Dichloropropene chlorohydrolase; R05368): H2O + cis-1,3-Dichloropropene = H+ + Cl- + cis-3-Chloro-2-propene-1-ol
